Organism: Homo sapiens
Source: UniProt tissue, tissue

Members (42):
- ACER3, ACHE, AK2, APEH, AQP1, AQP3, BLVRB, COMT, DPP3, FN3K, FN3KRP, GAPVD1, GATA1, GYPC, GYPE, ICAM4, INSR, KEL, LANCL1, LPCAT1, PIEZO1, PYCR2, RALBP1, RHAG, SLC14A1, SLC25A31, SLC25A4, SLC25A5, SLC25A6, SLC29A1, SLC2A1, SLC40A1, SLC4A1, SNX22, STOM, TKFC, TPT1, TSPO2, UBA1, VDAC1, VDAC2, VDAC3

Category: Erythrocytes